SDHC (Homo sapiens): relations recorded in Comparative Toxicogenomics Database
Gene-to-gene relations here were derived automatically, often by joining two papers through a shared chemical. They need not mean that one gene acts on the other.

SDHC has its state changed by ABCB1 [PMID 25728017, 28903495]; ALAD [PMID 16341691, 19515364, 20510440, 28903495, 30025905, 30081045]; ALDH2 [PMID 28212632, 28903495]; BACH1 [PMID 28903495, 36096218]; GCLM [PMID 25728017, 28903495]; GSTT1 [PMID 25728017, 28903495]; HECTD4 [PMID 28212632, 28903495]; MT2A [PMID 22005883, 28903495]; MYL2 [PMID 28212632, 28903495]; SLC11A2 [PMID 25483413, 28903495]; SLC4A7 [PMID 17687451, 28903495]; STIM1 [PMID 24953315, 28903495]; TRPC1 [PMID 24953315, 28903495]; VDR [PMID 19515364, 20692022, 23433214, 28903495].
SDHC is affected by 2,3,7,8-tetrachlorodibenzodioxine [PMID 21354282, 23152189]; 2-methylcholine [PMID 21179406]; 4-chlorobiphenyl [PMID 25417049]; Arsenic Trioxide [PMID 22521957]; Vitamin E [PMID 19244175]; aflatoxin B1 [PMID 27153756]; aristolochic acid A [PMID 33212167]; atrazine [PMID 22378314, 27114639]; benzo[a]pyrene [PMID 27901495]; bisphenol A [PMID 21786754, 30903817, 33376534]; bortezomib [PMID 20977926]; cannabidiol [PMID 27714895]; cisplatin [PMID 27392435, 27594783]; cobalt dichloride [PMID 19376846]; copper(II) sulfate [PMID 19549813]; cyclosporin A [PMID 20106945, 25562108]; doxorubicin [PMID 29803840]; formaldehyde [PMID 23649840]; isotretinoin [PMID 20436886]; ivermectin [PMID 32959892]; lead(0) [PMID 28903495]; paracetamol [PMID 29067470, 31059760]; phenobarbital [PMID 19159669]; quercetin [PMID 14750173, 15221776, 15309432]; silicon dioxide [PMID 23806026].
SDHC is affected by thapsigargin [PMID 22378314]; tunicamycin [PMID 22378314].